Relations of Homo sapiens (9E)-octadec-9-enoylcarnitine in Recon X, through Pathway Commons
Pathway Commons derived these pairs by rule from the database's reactions. Any PMIDs belong to those reactions, and may not test the pair.

(9E)-octadec-9-enoylcarnitine is produced from (R)-carnitine; trans-2-octadecenoyl-CoA.
(9E)-octadec-9-enoylcarnitine is used to produce (R)-carnitine; trans-2-octadecenoyl-CoA.
(9E)-octadec-9-enoylcarnitine reacts with coenzyme A(4-).